L-arginine biosynthesis in Sulfurimonas denitrificans (strain ATCC 33889 / DSM 1251) (Thiomicrospira denitrificans (strain ATCC 33889 / DSM 1251))

Class: Amino-acid biosynthesis

Sub-pathway: L-arginine from L-ornithine and carbamoyl phosphate
Step 1 of 3: Ornithine carbamoyltransferase, gene argF (Suden_0386), UniProt Q30TL4, EC 2.1.3.3
  carbamoyl phosphate + L-ornithine = L-citrulline + phosphate + H(+) [RHEA:19513]
  Location: Cytoplasm
  Evidence for the pathway: by sequence model
Step 2 of 3: Argininosuccinate synthase, gene argG (Suden_1373), UniProt Q30QT1, EC 6.3.4.5
  L-citrulline + L-aspartate + ATP = 2-(N(omega)-L-arginino)succinate + AMP + diphosphate + H(+) [RHEA:10932]
  Location: Cytoplasm
  Evidence for the pathway: by sequence model
Step 3 of 3: Argininosuccinate lyase, gene argH (Suden_0866), UniProt Q30S87, EC 4.3.2.1
  2-(N(omega)-L-arginino)succinate = fumarate + L-arginine [RHEA:24020]
  Location: Cytoplasm
  Evidence for the pathway: by sequence model

Sub-pathway: N(2)-acetyl-L-ornithine from L-glutamate
Step 2 of 4: Acetylglutamate kinase, gene argB (Suden_0854), UniProt Q30S99, EC 2.7.2.8
  N-acetyl-L-glutamate + ATP = N-acetyl-L-glutamyl 5-phosphate + ADP [RHEA:14629]
  Location: Cytoplasm
  Function: Catalyzes the ATP-dependent phosphorylation of N-acetyl-L-glutamate.
  Evidence for the pathway: by sequence model
Step 3 of 4: N-acetyl-gamma-glutamyl-phosphate reductase, gene argC (Suden_1533), UniProt Q30QC1, EC 1.2.1.38
  N-acetyl-L-glutamate 5-semialdehyde + phosphate + NADP(+) = N-acetyl-L-glutamyl 5-phosphate + NADPH + H(+) [RHEA:21588]
  Location: Cytoplasm
  Function: Catalyzes the NADPH-dependent reduction of N-acetyl-5-glutamyl phosphate to yield N-acetyl-L-glutamate 5-semialdehyde.
  Evidence for the pathway: by sequence model
